FAM220A (Homo sapiens): relations recorded in Comparative Toxicogenomics Database
This database curates links between chemicals and genes. Its gene-to-gene pairs are inferred by rule, often only because both genes are linked to the same chemical, so the cited papers may not show a direct effect.

FAM220A has its state changed by AQP7 [PMID 11972053, 32406909]; AQP9 [PMID 11972053, 19341753, 32406909]; AS3MT [PMID 28537708, 32406909]; CTSL [PMID 23968587, 32406909]; GSTO1 [PMID 16930657, 32406909]; PNP [PMID 12928150, 19248796, 32406909]; SLCO1B1 [PMID 16479312, 32406909].
FAM220A is affected by Lactic Acid [PMID 30851411]; Zinc deficiency [PMID 22171008]; arsenite(3-) [PMID 32406909]; bisphenol A [PMID 29275510, 30816183, 34947998]; cisplatin [PMID 27392435]; copper(II) sulfate [PMID 19549813]; cyclosporin A [PMID 20106945]; doxorubicin [PMID 29803840]; ozone [PMID 35430440]; paracetamol [PMID 21420995, 29067470, 33387578]; sunitinib [PMID 31533062]; temozolomide [PMID 31758290]; urethane [PMID 28818685]; valproic acid [PMID 29154799].
FAM220A is in a complex with G3BP1.